Epidermal hair synthesis pathway [Adapted from LIU et al (Liu et al
Study on the function of TTG1 gene in Camellia oleifera
. Chengcheng Xiang, et al. Front Plant Sci. 2025;16(NA). PMC12417415, F7

Epidermal hair synthesis pathway [Adapted from LIU et al (Liu et al., 2021)]:GLABRAI (GLI)、GLABRA3 (GL3)、GLABRA 2 (GL2)、ENHANCER OF GLABRA3 (EGL3)、CAPRICE (CPC)、TRIPTYCHON (TRY)、ENHANCEROFTRYANDCPCI&2&3 (ETCI&2&3)、MYB MIXTA-like 8
